DUX4L4 (Homo sapiens): relations recorded in Comparative Toxicogenomics Database

DUX4L4 is affected by cadmium atom [PMID 24376830].